ascorbate-2-phosphate (part 3 of 3)
Homo sapiens, Comparative Toxicogenomics Database, MeSH C011669

- Sirolimus inhibits the reaction [[Dexamethasone co-treated with ascorbate-2-phosphate co-treated with beta-glycerophosphoric acid] results in increased alkaline phosphatase activity], in Dental Pulp, Mesenchymal Stem Cells, Cells, Cultured (PMID 23111315)
- Sirolimus inhibits the reaction [[[Dexamethasone co-treated with ascorbate-2-phosphate co-treated with beta-glycerophosphoric acid] results in increased osteoblast differentiation] which results in increased alkaline phosphatase activity], in Dental Pulp, Mesenchymal Stem Cells, Cells, Cultured (PMID 23111315)
- [Dexamethasone co-treated with ascorbate-2-phosphate co-treated with beta-glycerophosphoric acid] results in increased bone mineralization, in Dental Pulp, Stem Cells, Cells, Cultured (PMID 34562440)
- Rutin promotes the reaction [[Dexamethasone co-treated with ascorbate-2-phosphate co-treated with beta-glycerophosphoric acid] results in increased bone mineralization], in Dental Pulp, Stem Cells, Cells, Cultured (PMID 34562440)
- [INS protein co-treated with TGFB1 protein co-treated with ascorbate-2-phosphate] results in increased cartilage development, in Endometrium, Mesenchymal Stem Cells, Cells, Cultured (PMID 28298639)
- [[INS protein co-treated with TGFB1 protein co-treated with ascorbate-2-phosphate] results in increased cartilage development] which results in increased expression of COL2A1 mRNA, in Endometrium, Mesenchymal Stem Cells, Cells, Cultured (PMID 28298639)
- [Acetylcysteine co-treated with ascorbate-2-phosphate] results in increased cell population proliferation, in Granulosa Cells, Cells, Cultured (PMID 32610363)
- [Acetylcysteine co-treated with ascorbate-2-phosphate] results in increased cellular metabolic process, in Granulosa Cells, Cells, Cultured (PMID 32610363)
- bisphenol A inhibits the reaction [[Acetylcysteine co-treated with ascorbate-2-phosphate] results in increased cellular metabolic process], in Granulosa Cells, Cells, Cultured (PMID 32610363)
- [Acetylcysteine co-treated with ascorbate-2-phosphate] affects gap junction-mediated intercellular transport, in Granulosa Cells, Cells, Cultured (PMID 32610363)
- bisphenol A affects the reaction [[Acetylcysteine co-treated with ascorbate-2-phosphate] affects gap junction-mediated intercellular transport], in Granulosa Cells, Cells, Cultured (PMID 32610363)
- Fulvestrant affects the reaction [bisphenol A affects the reaction [[Acetylcysteine co-treated with ascorbate-2-phosphate] affects gap junction-mediated intercellular transport]], in Granulosa Cells, Cells, Cultured (PMID 32610363)
- [Dexamethasone co-treated with ascorbate-2-phosphate co-treated with beta-glycerophosphoric acid co-treated with Cholecalciferol] affects lipid oxidation, in Bone and Bones, Cell Line, Tumor (PMID 22940495)
- [[Dexamethasone co-treated with ascorbate-2-phosphate co-treated with beta-glycerophosphoric acid co-treated with Cholecalciferol] affects lipid oxidation] which affects the abundance of Thiobarbituric Acid Reactive Substances, in Bone and Bones, Cell Line, Tumor (PMID 22940495)
- [beta-glycerophosphoric acid co-treated with Dexamethasone co-treated with ascorbate-2-phosphate] results in increased ossification, in Endometrium, Mesenchymal Stem Cells, Cells, Cultured (PMID 28298639)
- [[beta-glycerophosphoric acid co-treated with Dexamethasone co-treated with ascorbate-2-phosphate] results in increased ossification] which results in increased abundance of Calcium, in Endometrium, Mesenchymal Stem Cells, Cells, Cultured (PMID 28298639)
- [[beta-glycerophosphoric acid co-treated with Dexamethasone co-treated with ascorbate-2-phosphate] results in increased ossification] which results in increased expression of RUNX2 mRNA, in Endometrium, Mesenchymal Stem Cells, Cells, Cultured (PMID 28298639)
- Ammonium Chloride inhibits the reaction [[Dexamethasone co-treated with ascorbate-2-phosphate co-treated with beta-glycerophosphoric acid] results in increased osteoblast differentiation], in Dental Pulp, Mesenchymal Stem Cells, Cells, Cultured (PMID 23111315)
- bafilomycin A1 inhibits the reaction [[Dexamethasone co-treated with ascorbate-2-phosphate co-treated with beta-glycerophosphoric acid] results in increased osteoblast differentiation], in Dental Pulp, Mesenchymal Stem Cells, Cells, Cultured (PMID 23111315)
- Chloroquine inhibits the reaction [[Dexamethasone co-treated with ascorbate-2-phosphate co-treated with beta-glycerophosphoric acid] results in increased osteoblast differentiation], in Dental Pulp, Mesenchymal Stem Cells, Cells, Cultured (PMID 23111315)
- [Dexamethasone co-treated with ascorbate-2-phosphate co-treated with beta-glycerophosphoric acid] results in increased osteoblast differentiation, in Dental Pulp, Mesenchymal Stem Cells, Cells, Cultured (PMID 23111315)
- [Dexamethasone co-treated with ascorbate-2-phosphate co-treated with beta-glycerophosphoric acid] results in increased osteoblast differentiation, in Dental Pulp, Stem Cells, Cells, Cultured (PMID 34562440)
- [[Dexamethasone co-treated with ascorbate-2-phosphate co-treated with beta-glycerophosphoric acid] results in increased osteoblast differentiation] which affects the expression of SQSTM1 protein, in Dental Pulp, Mesenchymal Stem Cells, Cells, Cultured (PMID 23111315)
- [[Dexamethasone co-treated with ascorbate-2-phosphate co-treated with beta-glycerophosphoric acid] results in increased osteoblast differentiation] which affects the phosphorylation of MTOR protein, in Dental Pulp, Mesenchymal Stem Cells, Cells, Cultured (PMID 23111315)
- [[Dexamethasone co-treated with ascorbate-2-phosphate co-treated with beta-glycerophosphoric acid] results in increased osteoblast differentiation] which affects the phosphorylation of RPS6KB1 protein, in Dental Pulp, Mesenchymal Stem Cells, Cells, Cultured (PMID 23111315)
- [[Dexamethasone co-treated with ascorbate-2-phosphate co-treated with beta-glycerophosphoric acid] results in increased osteoblast differentiation] which results in increased expression of BECN1 protein, in Dental Pulp, Mesenchymal Stem Cells, Cells, Cultured (PMID 23111315)
- [[Dexamethasone co-treated with ascorbate-2-phosphate co-treated with beta-glycerophosphoric acid] results in increased osteoblast differentiation] which results in increased expression of BGLAP mRNA, in Dental Pulp, Mesenchymal Stem Cells, Cells, Cultured (PMID 23111315)
- [[Dexamethasone co-treated with ascorbate-2-phosphate co-treated with beta-glycerophosphoric acid] results in increased osteoblast differentiation] which results in increased expression of BMP2 mRNA, in Dental Pulp, Mesenchymal Stem Cells, Cells, Cultured (PMID 23111315)
- [[Dexamethasone co-treated with ascorbate-2-phosphate co-treated with beta-glycerophosphoric acid] results in increased osteoblast differentiation] which results in increased expression of RUNX2 mRNA, in Dental Pulp, Mesenchymal Stem Cells, Cells, Cultured (PMID 23111315)
- [[Dexamethasone co-treated with ascorbate-2-phosphate co-treated with beta-glycerophosphoric acid] results in increased osteoblast differentiation] which results in increased phosphorylation of AKT1 protein, in Dental Pulp, Mesenchymal Stem Cells, Cells, Cultured (PMID 23111315)
- [[Dexamethasone co-treated with ascorbate-2-phosphate co-treated with beta-glycerophosphoric acid] results in increased osteoblast differentiation] which results in increased phosphorylation of RPTOR protein, in Dental Pulp, Mesenchymal Stem Cells, Cells, Cultured (PMID 23111315)
- dorsomorphin inhibits the reaction [[Dexamethasone co-treated with ascorbate-2-phosphate co-treated with beta-glycerophosphoric acid] results in increased osteoblast differentiation], in Dental Pulp, Mesenchymal Stem Cells, Cells, Cultured (PMID 23111315)
- MAP1LC3B protein affects the reaction [[Dexamethasone co-treated with ascorbate-2-phosphate co-treated with beta-glycerophosphoric acid] results in increased osteoblast differentiation], in Dental Pulp, Mesenchymal Stem Cells, Cells, Cultured (PMID 23111315)
- MTOR protein affects the reaction [[Dexamethasone co-treated with ascorbate-2-phosphate co-treated with beta-glycerophosphoric acid] results in increased osteoblast differentiation], in Dental Pulp, Mesenchymal Stem Cells, Cells, Cultured (PMID 23111315)
- Rutin promotes the reaction [[Dexamethasone co-treated with ascorbate-2-phosphate co-treated with beta-glycerophosphoric acid] results in increased osteoblast differentiation], in Dental Pulp, Stem Cells, Cells, Cultured (PMID 34562440)
- Sirolimus inhibits the reaction [[Dexamethasone co-treated with ascorbate-2-phosphate co-treated with beta-glycerophosphoric acid] results in increased osteoblast differentiation], in Dental Pulp, Mesenchymal Stem Cells, Cells, Cultured (PMID 23111315)
- [Dexamethasone co-treated with beta-glycerophosphoric acid co-treated with ascorbate-2-phosphate] affects phosphate ion homeostasis, in Dental Pulp, Stem Cells (PMID 35738543)
- [[Dexamethasone co-treated with beta-glycerophosphoric acid co-treated with ascorbate-2-phosphate] affects phosphate ion homeostasis] which results in increased metabolism of Organophosphates, in Dental Pulp, Stem Cells (PMID 35738543)
- lead nitrate inhibits the reaction [[Dexamethasone co-treated with beta-glycerophosphoric acid co-treated with ascorbate-2-phosphate] affects phosphate ion homeostasis], in Dental Pulp, Stem Cells (PMID 35738543)
- lead nitrate inhibits the reaction [[[Dexamethasone co-treated with beta-glycerophosphoric acid co-treated with ascorbate-2-phosphate] affects phosphate ion homeostasis] which results in increased metabolism of Organophosphates], in Dental Pulp, Stem Cells (PMID 35738543)
- CAT protein inhibits the reaction [[Dexamethasone co-treated with ascorbate-2-phosphate co-treated with beta-glycerophosphoric acid co-treated with Cholecalciferol] results in increased positive regulation of alkaline phosphatase activity], in Bone and Bones, Cell Line, Tumor (PMID 22940495)
- [Dexamethasone co-treated with ascorbate-2-phosphate co-treated with beta-glycerophosphoric acid co-treated with Cholecalciferol] results in increased positive regulation of alkaline phosphatase activity, in Bone and Bones, Cell Line, Tumor (PMID 22940495)
- PARG mRNA promotes the reaction [[Dexamethasone co-treated with ascorbate-2-phosphate co-treated with beta-glycerophosphoric acid co-treated with Cholecalciferol] results in increased positive regulation of alkaline phosphatase activity], in Bone and Bones, Cell Line, Tumor (PMID 22940495)
- PARP1 mRNA promotes the reaction [[Dexamethasone co-treated with ascorbate-2-phosphate co-treated with beta-glycerophosphoric acid co-treated with Cholecalciferol] results in increased positive regulation of alkaline phosphatase activity], in Bone and Bones, Cell Line, Tumor (PMID 22940495)
- benzyloxycarbonylvalyl-alanyl-aspartyl fluoromethyl ketone inhibits the reaction [[Dexamethasone co-treated with ascorbate-2-phosphate co-treated with beta-glycerophosphoric acid co-treated with Cholecalciferol] results in increased positive regulation of apoptotic process], in Bone and Bones, Cell Line, Tumor (PMID 22940495)
- CAT protein inhibits the reaction [[Dexamethasone co-treated with ascorbate-2-phosphate co-treated with beta-glycerophosphoric acid co-treated with Cholecalciferol] results in increased positive regulation of apoptotic process], in Bone and Bones, Cell Line, Tumor (PMID 22940495)
- CAT protein inhibits the reaction [[Dexamethasone co-treated with ascorbate-2-phosphate co-treated with beta-glycerophosphoric acid co-treated with Cholecalciferol] results in increased positive regulation of apoptotic process], in Chorion, Mesenchymal Stem Cells, Cells, Cultured (PMID 22940495)
- [Dexamethasone co-treated with ascorbate-2-phosphate co-treated with beta-glycerophosphoric acid co-treated with Cholecalciferol] results in increased positive regulation of apoptotic process, in Bone and Bones, Cell Line, Tumor (PMID 22940495)
- [Dexamethasone co-treated with ascorbate-2-phosphate co-treated with beta-glycerophosphoric acid co-treated with Cholecalciferol] results in increased positive regulation of apoptotic process, in Chorion, Mesenchymal Stem Cells, Cells, Cultured (PMID 22940495)
- Glutathione inhibits the reaction [[Dexamethasone co-treated with ascorbate-2-phosphate co-treated with beta-glycerophosphoric acid co-treated with Cholecalciferol] results in increased positive regulation of apoptotic process], in Bone and Bones, Cell Line, Tumor (PMID 22940495)
- N-(oxo-5,6-dihydrophenanthridin-2-yl)-N,N-dimethylacetamide hydrochloride promotes the reaction [[Dexamethasone co-treated with ascorbate-2-phosphate co-treated with beta-glycerophosphoric acid co-treated with Cholecalciferol] results in increased positive regulation of apoptotic process], in Chorion, Mesenchymal Stem Cells, Cells, Cultured (PMID 22940495)
- PARG mRNA affects the reaction [[Dexamethasone co-treated with ascorbate-2-phosphate co-treated with beta-glycerophosphoric acid co-treated with Cholecalciferol] results in increased positive regulation of apoptotic process], in Bone and Bones, Cell Line, Tumor (PMID 22940495)
- PARP1 mRNA inhibits the reaction [[Dexamethasone co-treated with ascorbate-2-phosphate co-treated with beta-glycerophosphoric acid co-treated with Cholecalciferol] results in increased positive regulation of apoptotic process], in Bone and Bones, Cell Line, Tumor (PMID 22940495)
- PARP1 mRNA promotes the reaction [[Dexamethasone co-treated with ascorbate-2-phosphate co-treated with beta-glycerophosphoric acid co-treated with Cholecalciferol] results in increased positive regulation of apoptotic process], in Bone and Bones, Cell Line, Tumor (PMID 22940495)
- CAT protein inhibits the reaction [[Dexamethasone co-treated with ascorbate-2-phosphate co-treated with beta-glycerophosphoric acid co-treated with Cholecalciferol] results in increased positive regulation of biomineral tissue development], in Bone and Bones, Cell Line, Tumor (PMID 22940495)
- CAT protein inhibits the reaction [[Dexamethasone co-treated with ascorbate-2-phosphate co-treated with beta-glycerophosphoric acid co-treated with Cholecalciferol] results in increased positive regulation of biomineral tissue development], in Chorion, Mesenchymal Stem Cells, Cells, Cultured (PMID 22940495)
- [Dexamethasone co-treated with ascorbate-2-phosphate co-treated with beta-glycerophosphoric acid co-treated with Cholecalciferol] results in increased positive regulation of biomineral tissue development, in Bone and Bones, Cell Line, Tumor (PMID 22940495)
- [Dexamethasone co-treated with ascorbate-2-phosphate co-treated with beta-glycerophosphoric acid co-treated with Cholecalciferol] results in increased positive regulation of biomineral tissue development, in Chorion, Mesenchymal Stem Cells, Cells, Cultured (PMID 22940495)
- Glutathione inhibits the reaction [[Dexamethasone co-treated with ascorbate-2-phosphate co-treated with beta-glycerophosphoric acid co-treated with Cholecalciferol] results in increased positive regulation of biomineral tissue development], in Bone and Bones, Cell Line, Tumor (PMID 22940495)
- N-(oxo-5,6-dihydrophenanthridin-2-yl)-N,N-dimethylacetamide hydrochloride inhibits the reaction [[Dexamethasone co-treated with ascorbate-2-phosphate co-treated with beta-glycerophosphoric acid co-treated with Cholecalciferol] results in increased positive regulation of biomineral tissue development], in Chorion, Mesenchymal Stem Cells, Cells, Cultured (PMID 22940495)
- PARG mRNA inhibits the reaction [[Dexamethasone co-treated with ascorbate-2-phosphate co-treated with beta-glycerophosphoric acid co-treated with Cholecalciferol] results in increased positive regulation of biomineral tissue development], in Bone and Bones, Cell Line, Tumor (PMID 22940495)
- PARP1 mRNA promotes the reaction [[Dexamethasone co-treated with ascorbate-2-phosphate co-treated with beta-glycerophosphoric acid co-treated with Cholecalciferol] results in increased positive regulation of biomineral tissue development], in Bone and Bones, Cell Line, Tumor (PMID 22940495)
- cordycepin inhibits the reaction [pyrrolidine dithiocarbamic acid inhibits the reaction [[Dexamethasone co-treated with ascorbate-2-phosphate co-treated with beta-glycerophosphoric acid] results in increased positive regulation of bone mineralization]], in Dental Pulp, Stem Cells (PMID 34575692)
- [Dexamethasone co-treated with ascorbate-2-phosphate co-treated with beta-glycerophosphoric acid] results in increased positive regulation of bone mineralization, in Dental Pulp, Stem Cells (PMID 34575692)
- pyrrolidine dithiocarbamic acid inhibits the reaction [[Dexamethasone co-treated with ascorbate-2-phosphate co-treated with beta-glycerophosphoric acid] results in increased positive regulation of bone mineralization], in Dental Pulp, Stem Cells (PMID 34575692)
- [[ascorbate-2-phosphate co-treated with Chir 99021 co-treated with XAV939 co-treated with BMP4 protein] co-treated with [INHBA protein binds to INHBA protein]] results in increased positive regulation of cardiac muscle cell differentiation, in Induced Pluripotent Stem Cells (PMID 34480604)
- [Dexamethasone co-treated with ascorbate-2-phosphate co-treated with beta-glycerophosphoric acid co-treated with Cholecalciferol] affects positive regulation of hydrogen peroxide biosynthetic process, in Bone and Bones, Cell Line, Tumor (PMID 22940495)
- [Dexamethasone co-treated with ascorbate-2-phosphate co-treated with beta-glycerophosphoric acid co-treated with Cholecalciferol] results in increased positive regulation of NAD+ ADP-ribosyltransferase activity, in Bone and Bones, Cell Line, Tumor (PMID 22940495)
- PARG mRNA inhibits the reaction [[Dexamethasone co-treated with ascorbate-2-phosphate co-treated with beta-glycerophosphoric acid co-treated with Cholecalciferol] results in increased positive regulation of NAD+ ADP-ribosyltransferase activity], in Bone and Bones, Cell Line, Tumor (PMID 22940495)
- PARP1 mRNA promotes the reaction [[Dexamethasone co-treated with ascorbate-2-phosphate co-treated with beta-glycerophosphoric acid co-treated with Cholecalciferol] results in increased positive regulation of NAD+ ADP-ribosyltransferase activity], in Bone and Bones, Cell Line, Tumor (PMID 22940495)
- CAT protein inhibits the reaction [[Dexamethasone co-treated with ascorbate-2-phosphate co-treated with beta-glycerophosphoric acid co-treated with Cholecalciferol] results in increased positive regulation of necrotic cell death], in Bone and Bones, Cell Line, Tumor (PMID 22940495)
- [Dexamethasone co-treated with ascorbate-2-phosphate co-treated with beta-glycerophosphoric acid co-treated with Cholecalciferol] results in increased positive regulation of necrotic cell death, in Bone and Bones, Cell Line, Tumor (PMID 22940495)
- [Dexamethasone co-treated with ascorbate-2-phosphate co-treated with beta-glycerophosphoric acid co-treated with Cholecalciferol] results in increased positive regulation of necrotic cell death, in Chorion, Mesenchymal Stem Cells, Cells, Cultured (PMID 22940495)
- Glutathione inhibits the reaction [[Dexamethasone co-treated with ascorbate-2-phosphate co-treated with beta-glycerophosphoric acid co-treated with Cholecalciferol] results in increased positive regulation of necrotic cell death], in Bone and Bones, Cell Line, Tumor (PMID 22940495)
- PARG mRNA inhibits the reaction [[Dexamethasone co-treated with ascorbate-2-phosphate co-treated with beta-glycerophosphoric acid co-treated with Cholecalciferol] results in increased positive regulation of necrotic cell death], in Bone and Bones, Cell Line, Tumor (PMID 22940495)
- PARP1 mRNA promotes the reaction [[Dexamethasone co-treated with ascorbate-2-phosphate co-treated with beta-glycerophosphoric acid co-treated with Cholecalciferol] results in increased positive regulation of necrotic cell death], in Bone and Bones, Cell Line, Tumor (PMID 22940495)
- [Dexamethasone co-treated with beta-glycerophosphoric acid co-treated with ascorbate-2-phosphate] results in increased positive regulation of odontoblast differentiation, in Dental Pulp, Stem Cells (PMID 35738543)
- lead nitrate inhibits the reaction [[Dexamethasone co-treated with beta-glycerophosphoric acid co-treated with ascorbate-2-phosphate] results in increased positive regulation of odontoblast differentiation], in Dental Pulp, Stem Cells (PMID 35738543)
- [Dexamethasone co-treated with ascorbate-2-phosphate co-treated with beta-glycerophosphoric acid co-treated with Cholecalciferol] results in increased positive regulation of osteoblast differentiation, in Bone and Bones, Cell Line, Tumor (PMID 22940495)
- [Dexamethasone co-treated with ascorbate-2-phosphate co-treated with beta-glycerophosphoric acid co-treated with Cholecalciferol] results in increased positive regulation of osteoblast differentiation, in Chorion, Mesenchymal Stem Cells, Cells, Cultured (PMID 22940495)
- [Dexamethasone co-treated with beta-glycerophosphoric acid co-treated with ascorbate-2-phosphate] results in increased positive regulation of osteoblast differentiation, in Gingiva, Mesenchymal Stem Cells, Cells, Cultured (PMID 27714895, 27932991)
- CAT protein inhibits the reaction [[Dexamethasone co-treated with ascorbate-2-phosphate co-treated with beta-glycerophosphoric acid co-treated with Cholecalciferol] results in increased protein poly-ADP-ribosylation], in Bone and Bones, Cell Line, Tumor (PMID 22940495)
- [Dexamethasone co-treated with ascorbate-2-phosphate co-treated with beta-glycerophosphoric acid co-treated with Cholecalciferol] results in increased protein poly-ADP-ribosylation, in Bone and Bones, Cell Line, Tumor (PMID 22940495)
- PARG mRNA inhibits the reaction [[Dexamethasone co-treated with ascorbate-2-phosphate co-treated with beta-glycerophosphoric acid co-treated with Cholecalciferol] results in increased protein poly-ADP-ribosylation], in Bone and Bones, Cell Line, Tumor (PMID 22940495)
- PARP1 mRNA promotes the reaction [[Dexamethasone co-treated with ascorbate-2-phosphate co-treated with beta-glycerophosphoric acid co-treated with Cholecalciferol] results in increased protein poly-ADP-ribosylation], in Bone and Bones, Cell Line, Tumor (PMID 22940495)
